Calpain small subunit 1 (gene CAPNS1, UniProt P04632, HMDBP07628, locus 19q13.12); also called CANP small subunit, CDPS, CSS1, Calcium-activated neutral proteinase small subunit, Calcium-dependent protease small subunit, Calcium-dependent protease small subunit 1, Calpain regulatory subunit

Organism: Homo sapiens
Location: Cell membrane; Cytoplasm
General function: Involved in calcium ion binding
Specific function: Regulatory subunit of the calcium-regulated non- lysosomal thiol-protease which catalyzes limited proteolysis of substrates involved in cytoskeletal remodeling and signal transduction

Associated metabolites:
Calcium

Gene Ontology:
Function: ion binding; cation binding; metal ion binding; binding; calcium ion binding

References:
PMID 14702039, PMID 15489334, PMID 19608861, PMID 19413330, PMID 15057824, PMID 10639123, PMID 3016651, PMID 3024120